# Phospholipase A1 verutoxin-2b (Phospholipase A1 verutoxin-2b, P0DMB8), Vespa velutina

Lipid metabolism enzyme curated in SwissLipids (SLP:000001987). Curated reactions: 2.

- 1-(9Z-octadecenoyl)-2-hexadecanoyl-sn-glycero-3-phosphocholine + H2O => (9Z)-octadecenoate + 2-hexadecanoyl-sn-glycero-3-phosphocholine + H+ [RHEA:38788]
- H2O + 1-acyl-sn-glycero-3-phosphocholine => H+ + sn-glycerol 3-phosphocholine + a fatty acid [RHEA:15178]